# kumamolysin
EC 3.4.21.123
Class: Hydrolases > Acting on peptide bonds (peptidases) > Serine endopeptidases
Also called: KSCP; kumamolisin

Reaction:
- The enzyme preferentially hydrolyses peptides having an Ala or Pro residue at P2 position and prefers such charged amino acid residues as Glu or Arg at the P2' position. In the oxidized insulin B chain, kumamolysin preferentially cleaves between Leu15 and Tyr16

Comment:
- This bacterial pepstatin-insensitive carboxyl proteinase has been isolated and characterized from Bacillus sp. MN-32 and from several Burkholderia spp. Kumamolysin from Bacillus sp. MN-32 exhibits a Ser278/Glu78/Asp82 catalytic triad. The enzyme is a type example of peptidase family S53 in the MEROPS Peptidas Database.

Orthologs:
- kumamolisin (kscP, scpA, K08677)

History:
- EC 3.4.21.123 created 2023

References:
- Murao S et al. Purification and characterization of kumamolysin, a novel thermostable pepstatin-insensitive carboxyl proteinase from Bacillus novosp. MN-32. J Biol Chem 268:349-55 (1993) PMID:8416942
- Oda K et al. Subsite preferences of pepstatin-insensitive carboxyl proteinases from prokaryotes: kumamolysin, a thermostable pepstatin-insensitive carboxyl proteinase. J Biochem 128:499-507 (2000) PMID:10965051
- Oyama H et al. A CLN2-related and thermostable serine-carboxyl proteinase, kumamolysin: cloning, expression, and identification of catalytic serine residue. J Biochem 131:757-65 (2002) PMID:11983085
- Comellas-Bigler M et al. The 1.4 a crystal structure of kumamolysin: a thermostable serine-carboxyl-type proteinase. Structure 10:865-76 (2002) PMID:12057200
- Wlodawer A et al. Crystallographic and biochemical investigations of kumamolisin-As, a serine-carboxyl peptidase with collagenase activity. J Biol Chem 279:21500-10 (2004) PMID:15014068
